Caption: The multiple pathways available for the production of cellular ATP. In the cytoplasm of the cell, glycolysis generates four molecules of ATP for every two molecules of glucose invested. This is the pathway favored by fast replicating cells. In the mitochondrion, the processes of β-oxidation, the citric acid cycle and OXPHOS take place. OXPHOS is favored by cells with complex functions. Two molecules of ATP are generated by the citric acid cycle and 34 molecules are generated by OXPHOS (adapted from reference []).
Paper: Mitochondria and Female Germline Stem Cells—A Mitochondrial DNA Perspective. Justin C. St. John. Cells. 2019 Aug;8(8):852. PMC6721711, F1
Pathway figure: The multiple pathways available for the production of cellular ATP
